AES: innate immunity interactions
Curated in InnateDB. Organism: Homo sapiens.

AES interacts with ABI2 (physical association). two hybrid, PMID 25416956
AES interacts with AEN (physical association). two hybrid, PMID 25416956
AES interacts with ARHGAP32 (physical association). two hybrid, PMID 25416956
AES interacts with BAHD1 (physical association). two hybrid, PMID 25416956
AES interacts with BCL6 (physical association). two hybrid, PMID 25416956
AES interacts with BHLHE40 (physical association). two hybrid, PMID 25416956
AES interacts with BIRC7 (physical association). two hybrid, PMID 25416956
AES interacts with BYSL (physical association). two hybrid, PMID 25416956
AES interacts with C1orf109 (physical association). two hybrid, PMID 25416956
AES interacts with C1orf216 (physical association). two hybrid, PMID 25416956
AES interacts with C1orf94 (physical association). two hybrid, PMID 25416956
AES interacts with C6orf165 (physical association). two hybrid, PMID 25416956
AES interacts with CALCOCO2 (physical association). two hybrid, PMID 25416956
AES interacts with CARD9 (physical association). two hybrid, PMID 25416956
AES interacts with CCDC57 (physical association). two hybrid, PMID 25416956
AES interacts with CCNJL (physical association). two hybrid, PMID 25416956
AES interacts with CCNK (physical association). two hybrid, PMID 25416956
AES interacts with CIB3 (physical association). two hybrid, PMID 25416956
AES interacts with CPSF7 (physical association). two hybrid, PMID 25416956
AES interacts with CRX (physical association). two hybrid, PMID 25416956
AES interacts with DDX6 (physical association). two hybrid, PMID 25416956
AES interacts with DIP2A (physical association). two hybrid, PMID 25416956
AES interacts with EAF1 (physical association). two hybrid, PMID 25416956
AES interacts with EIF4E2 (physical association). two hybrid, PMID 25416956
AES interacts with FAM124A (physical association). two hybrid, PMID 25416956
AES interacts with FAM124B (physical association). two hybrid, PMID 25416956
AES interacts with FBF1 (physical association). two hybrid, PMID 25416956
AES interacts with FOXP2 (physical association). two hybrid, PMID 25416956
AES interacts with FRS3 (physical association). two hybrid, PMID 25416956
AES interacts with FSD2 (physical association). two hybrid, PMID 25416956
AES interacts with GFAP (physical association). two hybrid, PMID 25416956
AES interacts with GOLGA2 (physical association). two hybrid, PMID 25416956
AES interacts with GORASP2 (physical association). two hybrid, PMID 25416956
AES interacts with GRB2 (physical association). two hybrid, PMID 25416956
AES interacts with HNRNPF (physical association). two hybrid, PMID 25416956
AES interacts with HOMEZ (physical association). two hybrid, PMID 25416956
AES interacts with IKZF3 (physical association). two hybrid, PMID 25416956
AES interacts with KANK2 (physical association). two hybrid, PMID 25416956
AES interacts with KIFC3 (physical association). two hybrid, PMID 25416956
AES interacts with KRT13 (physical association). two hybrid, PMID 25416956
AES interacts with KRT15 (physical association). two hybrid, PMID 25416956
AES interacts with KRT31 (physical association). two hybrid, PMID 25416956
AES interacts with KRT40 (physical association). two hybrid, PMID 25416956
AES interacts with KRTAP10-3 (physical association). two hybrid, PMID 25416956
AES interacts with KRTAP10-7 (physical association). two hybrid, PMID 25416956
AES interacts with KRTAP10-8 (physical association). two hybrid, PMID 25416956
AES interacts with KRTAP10-9 (physical association). two hybrid, PMID 25416956
AES interacts with L3MBTL2 (physical association). two hybrid, PMID 25416956
AES interacts with LDOC1 (physical association). two hybrid, PMID 25416956
AES interacts with LINC00526 (physical association). two hybrid, PMID 25416956
AES interacts with LMO1 (physical association). two hybrid, PMID 25416956
AES interacts with LMO2 (physical association). two hybrid, PMID 25416956
AES interacts with LMO4 (physical association). two hybrid, PMID 25416956
AES interacts with LSM2 (physical association). two hybrid, PMID 25416956
AES interacts with MAGOHB (physical association). two hybrid, PMID 25416956
AES interacts with MBNL1 (physical association). two hybrid, PMID 25416956
AES interacts with MED4 (physical association). two hybrid, PMID 25416956
AES interacts with MFAP1 (physical association). two hybrid, PMID 25416956
AES interacts with MLX (physical association). two hybrid, PMID 25416956
AES interacts with MORF4L2 (physical association). two hybrid, PMID 25416956
AES interacts with MTUS2 (physical association). two hybrid, PMID 25416956
AES interacts with MYO15B (physical association). two hybrid, PMID 25416956
AES interacts with NAB2 (physical association). two hybrid, PMID 25416956
AES interacts with NCDN (physical association). two hybrid, PMID 25416956
AES interacts with NEK6 (physical association). two hybrid, PMID 25416956
AES interacts with NOTCH2NL (physical association). two hybrid, PMID 25416956
AES interacts with NUDT22 (physical association). two hybrid, PMID 25416956
AES interacts with OLIG3 (physical association). two hybrid, PMID 25416956
AES interacts with OSGIN1 (physical association). two hybrid, PMID 25416956
AES interacts with PARVG (physical association). two hybrid, PMID 25416956
AES interacts with PPP1R16A (physical association). two hybrid, PMID 25416956
AES interacts with PRKAA1 (physical association). two hybrid, PMID 25416956
AES interacts with PRKAA2 (physical association). two hybrid, PMID 25416956
AES interacts with PRPF31 (physical association). two hybrid, PMID 25416956
AES interacts with PRR3 (physical association). two hybrid, PMID 25416956
AES interacts with QARS (physical association). two hybrid, PMID 25416956
AES interacts with RBM10 (physical association). two hybrid, PMID 25416956
AES interacts with RBPMS (physical association). two hybrid, PMID 25416956
AES interacts with REL (physical association). two hybrid, PMID 25416956
AES interacts with RFX6 (physical association). two hybrid, PMID 25416956
AES interacts with RHOXF2 (physical association). two hybrid, PMID 25416956
AES interacts with RIMBP3 (physical association). two hybrid, PMID 25416956
AES interacts with RNF31 (physical association). two hybrid, PMID 25416956
AES interacts with SCNM1 (physical association). two hybrid, PMID 25416956
AES interacts with SDCBP (physical association). two hybrid, PMID 25416956
AES interacts with SIX1 (physical association). two hybrid, PMID 25416956
AES interacts with SKIL (physical association). two hybrid, PMID 25416956
AES interacts with SMAD3 (physical association). two hybrid, PMID 25416956
AES interacts with SNRPC (physical association). two hybrid, PMID 25416956
AES interacts with SOX5 (physical association). two hybrid, PMID 25416956
AES interacts with SRPK2 (physical association). two hybrid, PMID 25416956
AES interacts with STK16 (physical association). two hybrid, PMID 25416956
AES interacts with STX11 (physical association). two hybrid, PMID 25416956
AES interacts with TBX3 (physical association). two hybrid, PMID 25416956
AES interacts with TCF4 (physical association). two hybrid, PMID 25416956
AES interacts with TMCC2 (physical association). two hybrid, PMID 25416956
AES interacts with TRAF1 (physical association). two hybrid, PMID 25416956
AES interacts with TRAF2 (physical association). two hybrid, PMID 25416956
AES interacts with TRIM26 (physical association). two hybrid, PMID 25416956
AES interacts with TRIM27 (physical association). two hybrid, PMID 25416956
AES interacts with TRIM41 (physical association). two hybrid, PMID 25416956
AES interacts with TSC22D4 (physical association). two hybrid, PMID 25416956
AES interacts with TSGA10 (physical association). two hybrid, PMID 25416956
AES interacts with TSSK3 (physical association). two hybrid, PMID 25416956
AES interacts with U2AF2 (physical association). two hybrid, PMID 25416956
AES interacts with UBXN11 (physical association). two hybrid, PMID 25416956
AES interacts with VPS37B (physical association). two hybrid, PMID 25416956
AES interacts with VPS37C (physical association). two hybrid, PMID 25416956
AES interacts with ZBTB24 (physical association). two hybrid, PMID 25416956
AES interacts with ZGPAT (physical association). two hybrid, PMID 25416956
AES interacts with ZNF576 (physical association). two hybrid, PMID 25416956
ELANE interacts with AES (physical association). two hybrid, PMID 19506020